stage V sporulation protein R
KEGG ortholog K06415
Symbol: spoVR

Functional classification:
* KEGG Orthology (KO) > Not Included in Pathway or Brite > Unclassified: signaling and cellular processes > Cell growth

Genes in model organisms:
* Escherichia coli K-12 MG1655: ycgB
* Bacillus subtilis subsp. subtilis 168: spoVR
* Pseudomonas aeruginosa PAO1: PA0586

Cross-references:
* COG: COG2719

References:
* Beall B and Moran CP Jr. Cloning and characterization of spoVR, a gene from Bacillus subtilis involved in spore cortex formation. J Bacteriol 176:2003-12 (1994) PMID:8144469
